Complex: Adam22-Dlg2-Dlg4-Kcna2 complex
Organism: Rattus norvegicus
Source: CORUM 5.0

Subunits:
Adam22
Dlg2
Dlg4
Kcna2